Organism: Homo sapiens
Source: CollecTRI2
Regulator class: candidate transcription cofactor
Content: signed links from curated resources and from text mining of abstracts (ExTRI2); counts in brackets are statements of an increase or a decrease

Activated targets (5):
- BMP4 (bone morphogenetic protein 4): ExTRI2; PMID 36115458
- FSTL1 (follistatin like 1): ExTRI2; PMID 32694618
- KLF4 (KLF transcription factor 4): ExTRI2; PMID 32694618
- MYOG (myogenin): ExTRI2, SIGNOR (2 up, 0 down); PMID 20473270
- PTEN (phosphatase and tensin homolog): ExTRI2 (3 up, 0 down); PMID 32694618, 30928405, 35840417

Repressed targets (4):
- CDKN1A (cyclin dependent kinase inhibitor 1A): ExTRI2 (0 up, 3 down); PMID 35472217
- CDKN1C (cyclin dependent kinase inhibitor 1C): ExTRI2; PMID 35472217
- APOC3 (apolipoprotein C3): ExTRI2 (0 up, 2 down); PMID 17892483
- CDK6 (cyclin dependent kinase 6): ExTRI2 (0 up, 2 down); PMID 19501046

Targets with no sign in the literature, given a positive sign by the database's default rules (7):
- ATP2A2 (ATPase sarcoplasmic/endoplasmic reticulum Ca2+ transporting 2): ExTRI2; PMID 35167494
- CASQ1 (calsequestrin 1): ExTRI2; PMID 35167494
- LGR5 (leucine rich repeat containing G protein-coupled receptor 5): ExTRI2; PMID 30842416
- NR1D2 (nuclear receptor subfamily 1 group D member 2): ExTRI2; PMID 17892483
- STRA8 (stimulated by retinoic acid 8): ExTRI2; PMID 35413238
- TGFB1 (transforming growth factor beta 1): ExTRI2; PMID 30842416
- TGFBR2 (transforming growth factor beta receptor 2): ExTRI2; PMID 30842416

Regulator: ZNHIT1 (zinc finger HIT-type containing 1)
